RGS10: innate immunity interactions
Curated in InnateDB. Organism: Homo sapiens.

APP physically associates with RGS10 (physical association). protein array, PMID 21832049